A KEGG ortholog group

Pathways:
- Vibrio cholerae infection (map05110)

Diseases:
- Osteogenesis imperfecta (H00506)

Functional classification:
- KEGG Orthology (KO) > Brite Hierarchies > Protein families: genetic information processing > Membrane trafficking
- Membrane trafficking > Endoplasmic reticulum (ER) - Golgi transport > Retrieval pathways > Rab associated proteins

Name of this ortholog: ER lumen protein retaining receptor
KEGG ortholog K10949
Symbol: KDELR

Genes in model organisms:
- Homo sapiens (human): KDELR1, KDELR2, KDELR3
- Mus musculus (house mouse): Kdelr3, Kdelr2, Kdelr1
- Drosophila melanogaster (fruit fly): KdelR
- Caenorhabditis elegans (nematode): erd-2.2, erd-2.1
- Saccharomyces cerevisiae (budding yeast): ERD2
- Arabidopsis thaliana (thale cress): ERD2, ERD2B
- Rattus norvegicus (rat): Kdelr2, Kdelr3, Kdelr1
- Danio rerio (zebrafish): kdelr2b, kdelr2a, kdelr3
- Schizosaccharomyces pombe (fission yeast): erd2
- Oryza sativa japonica (Japanese rice): 4335613, 4350496

Cross-references:
- GO: 0005046

References:
- Lewis MJ and Pelham HR. A human homologue of the yeast HDEL receptor. Nature 348:162-3 (1990) PMID:2172835
